Pathway: LPS lipid A biosynthesis
Organism: Mycobacterium tuberculosis (strain CDC 1551 / Oshkosh)

Class: Bacterial outer membrane biogenesis

Member: Bifunctional protein GlmU, gene glmU (MT1046), UniProt P9WMN2, EC 2.7.7.23, 2.3.1.157
  alpha-D-glucosamine 1-phosphate + acetyl-CoA = N-acetyl-alpha-D-glucosamine 1-phosphate + CoA + H(+) [RHEA:13725]
  N-acetyl-alpha-D-glucosamine 1-phosphate + UTP + H(+) = UDP-N-acetyl-alpha-D-glucosamine + diphosphate [RHEA:13509]
  Cofactors: Mg(2+)
  Location: Cytoplasm
  Evidence for the pathway: by sequence model
